waixenicin A
Homo sapiens, Comparative Toxicogenomics Database, MeSH C568854

Waixenicin A results in decreased activity of protein:
- SERPINE1 (PMID 35864199)

Interactions in context:
- waixenicin A results in decreased expression of and results in decreased secretion of FN1 protein (PMID 35864199)
- waixenicin A results in increased activity of and results in increased secretion of PLG protein (PMID 35864199)

Effects on cell and tissue processes:
- [U 0126 co-treated with waixenicin A] inhibits the reaction [Bupivacaine results in increased cell death], in Neurons, Cell Line, Tumor (PMID 34060177)
- [U 0126 co-treated with waixenicin A] inhibits the reaction [[Bupivacaine results in increased susceptibility to Glucose] which results in increased cell death], in Neurons, Cell Line, Tumor (PMID 34060177)
- waixenicin A inhibits the reaction [[Bupivacaine results in increased susceptibility to Glucose] which results in increased cell death], in Neurons, Cell Line, Tumor (PMID 34060177)
- waixenicin A inhibits the reaction [Glucose promotes the reaction [Bupivacaine affects cellular calcium ion homeostasis]], in Neurons, Cell Line, Tumor (PMID 34060177)
- waixenicin A results in decreased cellular metabolic process, in Lung, Fibroblasts, Cells, Cultured (PMID 35864199)
- waixenicin A promotes the reaction [Bupivacaine results in increased channel activity], in Neurons, Cell Line, Tumor (PMID 34060177)
- waixenicin A promotes the reaction [[Bupivacaine results in increased susceptibility to Glucose] which results in increased channel activity], in Neurons, Cell Line, Tumor (PMID 34060177)
